Lamtor1 (MGI:MGI:1913758)
GO-CAM causal activity model. Organism: Mus musculus.

Annotated activities:
- Lamtor1 has protein binding; input Iqgap1 [physical interaction: PMID 24841562]